MNXR133995: reaction in the MetaNetX namespace

Reaction: N-Succinyl-L-glutamine (MNXM164976) + H2O (WATER) = succinate (MNXM25) + L-glutamine (MNXM37)
Not balanced or not checked.
EC numbers: 3.5.1

The same reaction in each source database:
- SABIO-RK 9783: H2O + N-Succinyl-L-glutamine = L-Glutamine + Succinate
